BioModels MODEL1303260016: Smallbone2013 - Glycolysis in S.cerevisiae - Iteration 16

Organism: Saccharomyces cerevisiae

Smallbone2013 - Glycolysis in S.cerevisiae - Iteration 16
This model is described in the article:
A model of yeast glycolysis based on a consistent kinetic characterization of all its enzymes
Kieran Smallbone, Hanan L. Messiha, Kathleen M. Carroll, Catherine L. Winder, Naglis Malys, Warwick B. Dunn, Ettore Murabito, Neil Swainston, Joseph O. Dada, Farid Khan, Pınar Pir, Evangelos Simeonidis, Irena Spasić, Jill Wishart, Dieter Weichart, Neil W. Hayes, Daniel Jameson, David S. Broomhead, Stephen G. Oliver, Simon J. Gaskell, John E.G. McCarthy, Norman W. Paton, Hans V. Westerhoff, Douglas B. Kell, Pedro Mendes
FEBS Letters (in press)
Abstract:
We present an experimental and computational pipeline for the generation of kinetic models of metabolism, and demonstrate its application to glycolysis in Saccharomyces cerevisiae. Starting from an approximate mathematical model, we employ a “cycle of knowledge” strategy, identifying the steps with most control over flux. Kinetic parameters of the individual isoenzymes within these steps are measured experimentally under a standardised set of conditions. Experimental strategies are applied to establish a set of in vivo concentrations for isoenzymes and metabolites. The data are integrated into a mathematical model that is used to predict a new set of metabolite concentrations and reevaluate the control properties of the system. This bottom-up modelling study reveals that control over the metabolic network most directly involved in yeast glycolysis is more widely distributed than previously thought.

Compartments: cell (size 1) GO:0005829; extracellular (size 1) GO:0005576

Species
- ADP [cell]: initial 1.29; CHEBI:16761; KEGG C00008
- ATP [cell]: initial 4.29; CHEBI:15422; KEGG C00002
- acetaldehyde [cell]: symbol AcAld; initial 0.178141; CHEBI:15343; KEGG C00084
- 1,3-bisphosphoglycerate [cell]: symbol BPG; initial 0.000736873; CHEBI:16001; KEGG C00236
- dihydroxyacetone phosphate [cell]: symbol DHAP; initial 0.290344; CHEBI:16108; KEGG C00111
- fructose 1,6-bisphosphate [cell]: symbol F16bP; initial 1.1458; CHEBI:28013; KEGG C05378
- fructose 6-phosphate [cell]: symbol F6P; initial 0.0588603; CHEBI:16084; KEGG C05345
- glucose 1-phosphate [cell]: symbol G1P; initial 0.134812; CHEBI:16077
- glycerol 3-phosphate [cell]: symbol G3P; initial 0.0685007; CHEBI:15978; KEGG C00093
- glucose 6-phosphate [cell]: symbol G6P; initial 0.193121; CHEBI:17665; KEGG C00668
- glyceraldehyde 3-phosphate [cell]: symbol GAP; initial 0.0789728; CHEBI:29052; KEGG C00118
- glucose [cell]: symbol GLC; initial 1.57; CHEBI:4167; KEGG C00031
- NAD [cell]: initial 1.50329; CHEBI:15846; KEGG C00003
- 2-phosphoglycerate [cell]: symbol P2G; initial 0.0169345; CHEBI:17835; KEGG C00631
- 3-phosphoglycerate [cell]: symbol P3G; initial 0.117456; CHEBI:17794; KEGG C00197
- phosphoenolpyruvate [cell]: symbol PEP; initial 0.152501; CHEBI:18021; KEGG C00074
- pyruvate [cell]: symbol PYR; initial 0.527118; CHEBI:15361; KEGG C00022
- trehalose 6-phosphate [cell]: symbol T6P; initial 0.02; CHEBI:18283
- UDP [cell]: initial 0.2815; CHEBI:17659
- UTP [cell]: initial 0.6491; CHEBI:46398
- AMP [cell]: initial 0.44; fixed; CHEBI:16027; KEGG C00020
- NADH [cell]: initial 0.0867097; fixed; CHEBI:16908; KEGG C00004
- UDP glucose [cell]: symbol UDG; initial 0.467246; fixed; CHEBI:18066
- acetate [cell]: symbol ACE; initial 55.7501; fixed; CHEBI:30089
- ethanol [cell]: symbol EtOH; initial 55.4726; fixed; CHEBI:16236; KEGG C00469
- fructose 2,6-bisphosphate [cell]: symbol F26bP; initial 0.003; fixed; CHEBI:28602; KEGG C00665
- glucose [extracellular]: symbol GLCx; initial 74; fixed; CHEBI:4167; KEGG C00031
- glycerol [cell]: symbol GLY; initial 0.15; fixed; CHEBI:17754; KEGG C00116
- succinate [cell]: symbol SUC; initial 0; fixed; CHEBI:30031; KEGG C00042
- trehalose [cell]: symbol TRH; initial 0.00384697; fixed; CHEBI:16551; KEGG C01083
- ADH1 [cell]: initial 0.0409771; fixed
- ADH5 [cell]: initial 0.0010625; fixed
- CDC19 [cell]: initial 0.512098; fixed
- ENO1 [cell]: initial 0.171593; fixed
- ENO2 [cell]: initial 0.493612; fixed
- FBA1 [cell]: initial 0.334599; fixed
- GLK1 [cell]: initial 0.0112717; fixed
- GPD1 [cell]: initial 0.00170878; fixed
- GPD2 [cell]: initial 0.000198351; fixed
- GPM1 [cell]: initial 0.1825; fixed
- HOR2 [cell]: initial 0.00136837; fixed
- HXK1 [cell]: initial 0.00419519; fixed
- HXK2 [cell]: initial 0.0153328; fixed
- PDC1 [cell]: initial 0.266953; fixed
- PDC5 [cell]: initial 0.00308869; fixed
- PDC6 [cell]: initial 0.00163522; fixed
- PFK1 [cell]: initial 0.0116963; fixed
- PFK2 [cell]: initial 0.00975916; fixed
- PGI1 [cell]: initial 0.0345727; fixed
- PGK1 [cell]: initial 0.0644142; fixed
- PGM1 [cell]: initial 0.000815574; fixed; SGD S000001610; UniProt P33401 PGM1
- PGM2 [cell]: initial 0.000314672; fixed; SGD S000004711; UniProt P37012 PGM2
- PYK2 [cell]: initial 0.00151748; fixed
- RHR2 [cell]: initial 0.0127951; fixed
- TDH1 [cell]: initial 0.0877162; fixed
- TDH2 [cell]: initial 0; fixed
- TDH3 [cell]: initial 1.0511; fixed
- TPI1 [cell]: initial 0.0735895; fixed
- TPS1 [cell]: initial 0.00084812; fixed; SGD S000000330; UniProt Q00764 TPS1
- TPS2 [cell]: initial 0.000664963; fixed; SGD S000002481; UniProt P31688 TPS2
- UGP1 [cell]: initial 0.00155053; fixed; SGD S000001518; UniProt P32861 UGP1

Reactions
1. alcohol dehydrogenase [ADH1] (biochemical reaction): acetaldehyde [cell] + NADH [cell] <=> ethanol [cell] + NAD [cell]
   modifiers: ADH1 [cell] (raises the rate), acetaldehyde [cell], NADH [cell], ethanol [cell], NAD [cell]
   rate = cell * rmm_bb(AcAld, NADH, EtOH, NAD, ADH1 * kcat, Kacald, Kiacald, Knadh, Kinadh, Ketoh, Kietoh, Knad, Kinad, Keq_ADH)
   with kcat = 176 per second, Ketoh = 17 mM, Kinad = 0.92 mM, Knad = 0.17 mM, Knadh = 0.11 mM, Kinadh = 0.031 mM, Kacald = 0.4622 mM, Kiacald = 1.1 mM, Kietoh = 90 mM
   KEGG R00754, EC 1.1.1.1, GO:0004022
2. alcohol dehydrogenase [ADH5] (biochemical reaction): acetaldehyde [cell] + NADH [cell] <=> ethanol [cell] + NAD [cell]
   modifiers: ADH5 [cell], acetaldehyde [cell], NADH [cell], ethanol [cell], NAD [cell]
   rate = cell * rmm_bb(AcAld, NADH, EtOH, NAD, ADH5 * kcat, Kacald, Kiacald, Knadh, Kinadh, Ketoh, Kietoh, Knad, Kinad, Keq_ADH)
   with kcat = 0 per second, Ketoh = 17 mM, Kinad = 0.92 mM, Knad = 0.17 mM, Knadh = 0.11 mM, Kinadh = 0.031 mM, Kacald = 1.11 mM, Kiacald = 1.1 mM, Kietoh = 90 mM
   KEGG R00754, EC 1.1.1.1, GO:0004022
3. adenylate kinase (biochemical reaction): 2 ADP [cell] <=> ATP [cell] + AMP [cell]
   modifiers: ADP [cell], AMP [cell], ATP [cell]
   rate = cell * rma(ADP * ADP, AMP * ATP, k, Keq)
   with k = 0.75 per mM per second, Keq = 0.45
   EC 2.7.4.3, GO:0004017, KEGG R00127
4. ATPase (biochemical reaction): ATP [cell] => ADP [cell]
   modifier: ATP [cell]
   rate = cell * imm1_np(ATP, Vmax, Katp)
   with Vmax = 1.13333 mM per second, Katp = 3 mM
   GO:0016887
5. enolase [ENO1] (biochemical reaction): 2-phosphoglycerate [cell] <=> phosphoenolpyruvate [cell]
   modifiers: ENO1 [cell] (raises the rate), 2-phosphoglycerate [cell], phosphoenolpyruvate [cell]
   rate = cell * rmm1(P2G, PEP, ENO1 * kcat, Kp2g, Kpep, Keq_ENO)
   with kcat = 7.6 per second, Kp2g = 0.043 mM, Kpep = 0.5 mM
   KEGG R00658, EC 4.2.1.11, GO:0004634
6. enolase [ENO2] (biochemical reaction): 2-phosphoglycerate [cell] <=> phosphoenolpyruvate [cell]
   modifiers: ENO2 [cell] (raises the rate), 2-phosphoglycerate [cell], phosphoenolpyruvate [cell]
   rate = cell * rmm1(P2G, PEP, ENO2 * kcat, Kp2g, Kpep, Keq_ENO)
   with kcat = 19.87 per second, Kp2g = 0.104 mM, Kpep = 0.5 mM
   KEGG R00658, EC 4.2.1.11, GO:0004634
7. fructosebisphosphate aldolase (biochemical reaction): fructose 1,6-bisphosphate [cell] <=> dihydroxyacetone phosphate [cell] + glyceraldehyde 3-phosphate [cell]
   modifiers: FBA1 [cell] (raises the rate), fructose 1,6-bisphosphate [cell], dihydroxyacetone phosphate [cell], glyceraldehyde 3-phosphate [cell]
   rate = cell * rmm_ub(F16bP, DHAP, GAP, FBA1 * kcat, Kf16bp, Kdhap, Kgap, Kigap, Keq)
   with kcat = 4.139 per second, Kf16bp = 0.4507 mM, Keq = 0.069 mM, Kdhap = 2 mM, Kgap = 2.4 mM, Kigap = 10 mM
   KEGG R01068, EC 4.1.2.13, GO:0004332
8. glycerol 3-phosphate dehydrogenase (biochemical reaction): dihydroxyacetone phosphate [cell] + NADH [cell] <=> glycerol 3-phosphate [cell] + NAD [cell]
   modifiers: ADP [cell] (lowers the rate), ATP [cell] (lowers the rate), fructose 1,6-bisphosphate [cell] (lowers the rate), GPD1 [cell], GPD2 [cell], dihydroxyacetone phosphate [cell], NADH [cell], glycerol 3-phosphate [cell], NAD [cell]
   rate = cell * rmm2_3i(DHAP, NADH, G3P, NAD, F16bP, ATP, ADP, Vmax, Kdhap, Knadh, Kg3p, Knad, Kfbp, Katp, Kadp, Keq)
   with Vmax = 0.783333 mM per second, Knadh = 0.023 mM, Kdhap = 0.54 mM, Keq = 10000, Kfbp = 4.8 mM, Katp = 0.73 mM, Kadp = 2 mM, Knad = 0.93 mM, Kg3p = 1.2 mM
   EC 1.1.1.94, KEGG R00842
9. phosphoglyceromutase (biochemical reaction): 3-phosphoglycerate [cell] <=> 2-phosphoglycerate [cell]
   modifiers: GPM1 [cell] (raises the rate), 3-phosphoglycerate [cell], 2-phosphoglycerate [cell]
   rate = cell * rmm1(P3G, P2G, GPM1 * kcat, Kp3g, Kp2g, Keq)
   with kcat = 400 per second, Kp3g = 1.2 mM, Keq = 0.19, Kp2g = 1.41 mM
   EC 5.4.2.1, GO:0004619, KEGG R01518
10. glycerol 3-phosphatase (biochemical reaction): glycerol 3-phosphate [cell] => glycerol [cell]
   modifiers: HOR2 [cell], RHR2 [cell], glycerol 3-phosphate [cell]
   rate = cell * imm1_np(G3P, Vmax, Kg3p)
   with Vmax = 0.883333 mM per second, Kg3p = 3.5 mM
   EC 3.1.3.21, KEGG R00841
11. hexokinase [GLK1] (biochemical reaction): glucose [cell] + ATP [cell] <=> glucose 6-phosphate [cell] + ADP [cell]
   modifiers: GLK1 [cell] (raises the rate), glucose [cell], ATP [cell], glucose 6-phosphate [cell], ADP [cell]
   rate = cell * rmm2(GLC, ATP, G6P, ADP, GLK1 * kcat, Kglc, Katp, Kg6p, Kadp, Keq_HXK)
   with kcat = 0.0721 per second, Kglc = 0.0106 mM, Katp = 0.865 mM, Kg6p = 30 mM, Kadp = 0.23 mM
   KEGG R02848, EC 2.7.1.1, GO:0004396
12. hexokinase [HXK1] (biochemical reaction): glucose [cell] + ATP [cell] <=> glucose 6-phosphate [cell] + ADP [cell]
   modifiers: HXK1 [cell] (raises the rate), trehalose 6-phosphate [cell] (lowers the rate), glucose [cell], ATP [cell], glucose 6-phosphate [cell], ADP [cell]
   rate = cell * hxk_t6p(GLC, ATP, G6P, ADP, T6P, HXK1 * kcat, Kglc, Katp, Kg6p, Kadp, Kit6p, Keq_HXK)
   with kcat = 10.2 per second, Kglc = 0.15 mM, Katp = 0.293 mM, Kg6p = 30 mM, Kadp = 0.23 mM, Kit6p = 0.2 mM
   KEGG R02848, EC 2.7.1.1, GO:0004396
13. hexokinase [HXK2] (biochemical reaction): glucose [cell] + ATP [cell] <=> glucose 6-phosphate [cell] + ADP [cell]
   modifiers: HXK2 [cell] (raises the rate), trehalose 6-phosphate [cell] (lowers the rate), glucose [cell], ATP [cell], glucose 6-phosphate [cell], ADP [cell]
   rate = cell * hxk_t6p(GLC, ATP, G6P, ADP, T6P, HXK2 * kcat, Kglc, Katp, Kg6p, Kadp, Kit6p, Keq_HXK)
   with kcat = 63.1 per second, Kglc = 0.2 mM, Katp = 0.195 mM, Kg6p = 30 mM, Kadp = 0.23 mM, Kit6p = 0.04 mM
   KEGG R02848, EC 2.7.1.1, GO:0004396
14. pyruvate decarboxylase [PDC1] (biochemical reaction): pyruvate [cell] => acetaldehyde [cell]
   modifiers: PDC1 [cell] (raises the rate), pyruvate [cell]
   rate = cell * imm1_np(PYR, PDC1 * kcat, Kpyr)
   with kcat = 12.14 per second, Kpyr = 8.5 mM
   KEGG R00636, EC 4.1.1.1, GO:0004737
15. pyruvate decarboxylase [PDC5] (biochemical reaction): pyruvate [cell] => acetaldehyde [cell]
   modifiers: PDC5 [cell] (raises the rate), pyruvate [cell]
   rate = cell * imm1_np(PYR, PDC5 * kcat, Kpyr)
   with kcat = 10.32 per second, Kpyr = 7.08 mM
   KEGG R00636, EC 4.1.1.1, GO:0004737
16. pyruvate decarboxylase [PDC6] (biochemical reaction): pyruvate [cell] => acetaldehyde [cell]
   modifiers: PDC6 [cell] (raises the rate), pyruvate [cell]
   rate = cell * imm1_np(PYR, PDC6 * kcat, Kpyr)
   with kcat = 9.21 per second, Kpyr = 2.92 mM
   KEGG R00636, EC 4.1.1.1, GO:0004737
17. phosphofructokinase (biochemical reaction): ATP [cell] + fructose 6-phosphate [cell] => ADP [cell] + fructose 1,6-bisphosphate [cell]
   modifiers: AMP [cell] (raises the rate), fructose 2,6-bisphosphate [cell] (raises the rate), PFK1 [cell], PFK2 [cell], fructose 6-phosphate [cell], ATP [cell], fructose 1,6-bisphosphate [cell], ADP [cell]
   rate = cell * pfk_keq(F6P, ATP, F16bP, ADP, AMP, F26bP, min(PFK1, PFK2) * kcat, gR, Kf6p, Katp, L0, Ciatp, Kiatp, Camp, Kamp, Cf26, Kf26, Cf16, Kf16, Catp, Kadp, Keq)
   with kcat = 209.6 per second, gR = 5.12, Kf6p = 0.1 mM, Katp = 0.71 mM, L0 = 0.66, Ciatp = 100, Kiatp = 0.65 mM, Camp = 0.0845, Kamp = 0.0995 mM, Cf26 = 0.0174, Kf26 = 0.000682 mM, Cf16 = 0.397, Kf16 = 0.111 mM, Catp = 3, Kadp = 1 mM, Keq = 800
   EC 2.7.1.11, GO:0003872, KEGG R00756
18. phosphoglucose isomerase (biochemical reaction): glucose 6-phosphate [cell] <=> fructose 6-phosphate [cell]
   modifiers: PGI1 [cell] (raises the rate), glucose 6-phosphate [cell], fructose 6-phosphate [cell]
   rate = cell * rmm1(G6P, F6P, PGI1 * kcat, Kg6p, Kf6p, Keq)
   with kcat = 487.36 per second, Kg6p = 1.0257 mM, Keq = 0.29, Kf6p = 0.307 mM
   KEGG R00771, EC 5.3.1.9, GO:0004347
19. 3-phosphoglycerate kinase (biochemical reaction): ADP [cell] + 1,3-bisphosphoglycerate [cell] <=> ATP [cell] + 3-phosphoglycerate [cell]
   modifiers: PGK1 [cell] (raises the rate), 1,3-bisphosphoglycerate [cell], ADP [cell], 3-phosphoglycerate [cell], ATP [cell]
   rate = cell * pgk_fun(BPG, ADP, P3G, ATP, PGK1 * kcat, Kbpg, Kadp, Kp3g, Katp, Keq, nHadp)
   with kcat = 58.6 per second, Keq = 3200, Kp3g = 4.58 mM, Katp = 1.99 mM, Kbpg = 0.003 mM, Kadp = 0.2 mM, nHadp = 2
   KEGG R01512, EC 2.7.2.3, GO:0004618
20. phosphoglucomutase (biochemical reaction): glucose 6-phosphate [cell] <=> glucose 1-phosphate [cell]
   modifiers: PGM1 [cell], PGM2 [cell], glucose 6-phosphate [cell], glucose 1-phosphate [cell]
   rate = rescale_TRH * cell * rmm1(G6P, G1P, Vmax, Kg6p, Kg1p, Keq)
   with Vmax = 0.00590833 mM per second, Kg6p = 0.05 mM, Kg1p = 0.023 mM, Keq = 0.1667
   EC 5.4.2.2
21. pyruvate kinase [CDC19] (biochemical reaction): ADP [cell] + phosphoenolpyruvate [cell] <=> ATP [cell] + pyruvate [cell]
   modifiers: CDC19 [cell] (raises the rate), fructose 1,6-bisphosphate [cell] (raises the rate), phosphoenolpyruvate [cell], ADP [cell], pyruvate [cell], ATP [cell]
   rate = cell * pyk_fun(PEP, ADP, PYR, ATP, F16bP, CDC19 * kcat, Kpep, Kadp, Kpyr, Katp, Keq_PYK, Kiatp, Kf16p, L0)
   with kcat = 20.146 per second, Kpep = 0.281 mM, Kadp = 0.243 mM, Kpyr = 21 mM, Katp = 1.5 mM, Kiatp = 9.3 mM, Kf16p = 0.2 mM, L0 = 100
   KEGG R00200, EC 2.7.1.40, GO:0004743
22. pyruvate kinase [PYK2] (biochemical reaction): ADP [cell] + phosphoenolpyruvate [cell] <=> ATP [cell] + pyruvate [cell]
   modifiers: PYK2 [cell], fructose 1,6-bisphosphate [cell], phosphoenolpyruvate [cell], ADP [cell], pyruvate [cell], ATP [cell]
   rate = cell * pyk_fun(PEP, ADP, PYR, ATP, F16bP, PYK2 * kcat, Kpep, Kadp, Kpyr, Katp, Keq_PYK, Kiatp, Kf16p, L0)
   with kcat = 0 per second, Kpep = 0.19 mM, Kadp = 0.3 mM, Kpyr = 21 mM, Katp = 1.5 mM, Kiatp = 9.3 mM, Kf16p = 0.2 mM, L0 = 100
   KEGG R00200, EC 2.7.1.40, GO:0004743
23. glyceraldehyde phosphate dehydrogenase [TDH1] (biochemical reaction): glyceraldehyde 3-phosphate [cell] + NAD [cell] <=> 1,3-bisphosphoglycerate [cell] + NADH [cell]
   modifiers: TDH1 [cell] (raises the rate), glyceraldehyde 3-phosphate [cell], NAD [cell], 1,3-bisphosphoglycerate [cell], NADH [cell]
   rate = cell * rmm2(GAP, NAD, BPG, NADH, TDH1 * kcat, Kgap, Knad, Kbpg, Knadh, Keq_TDH)
   with kcat = 19.12 per second, Kgap = 0.495 mM, Knad = 0.09 mM, Kbpg = 0.0098 mM, Knadh = 0.06 mM
   KEGG R01061, EC 1.2.1.12, GO:0004365
24. glyceraldehyde phosphate dehydrogenase [TDH2] (biochemical reaction): glyceraldehyde 3-phosphate [cell] + NAD [cell] <=> 1,3-bisphosphoglycerate [cell] + NADH [cell]
   modifiers: TDH2 [cell] (raises the rate), glyceraldehyde 3-phosphate [cell], NAD [cell], 1,3-bisphosphoglycerate [cell], NADH [cell]
   rate = cell * rmm2(GAP, NAD, BPG, NADH, TDH2 * kcat, Kgap, Knad, Kbpg, Knadh, Keq_TDH)
   with kcat = 8.633 per second, Kgap = 0.77 mM, Knad = 0.09 mM, Kbpg = 0.0098 mM, Knadh = 0.06 mM
   KEGG R01061, EC 1.2.1.12, GO:0004365
25. glyceraldehyde phosphate dehydrogenase [TDH3] (biochemical reaction): glyceraldehyde 3-phosphate [cell] + NAD [cell] <=> 1,3-bisphosphoglycerate [cell] + NADH [cell]
   modifiers: TDH3 [cell] (raises the rate), glyceraldehyde 3-phosphate [cell], NAD [cell], 1,3-bisphosphoglycerate [cell], NADH [cell]
   rate = cell * rmm2(GAP, NAD, BPG, NADH, TDH3 * kcat, Kgap, Knad, Kbpg, Knadh, Keq_TDH)
   with kcat = 18.162 per second, Kgap = 0.423 mM, Knad = 0.09 mM, Kbpg = 0.909 mM, Knadh = 0.06 mM
   KEGG R01061, EC 1.2.1.12, GO:0004365
26. triosephosphate isomerase (biochemical reaction): dihydroxyacetone phosphate [cell] <=> glyceraldehyde 3-phosphate [cell]
   modifiers: TPI1 [cell], dihydroxyacetone phosphate [cell], glyceraldehyde 3-phosphate [cell]
   rate = cell * rma(DHAP, GAP, k, Keq)
   with k = 7500 per second, Keq = 0.045
   KEGG R01015, EC 5.3.1.1, GO:0004807
27. T6P phosphatase (biochemical reaction): trehalose 6-phosphate [cell] => trehalose [cell]
   modifiers: TPS1 [cell], TPS2 [cell], trehalose 6-phosphate [cell]
   rate = rescale_TRH * cell * imm1_np(T6P, Vmax, Kt6p)
   with Vmax = 0.108333 mM per second, Kt6p = 0.5 mM
   EC 3.1.3.12
28. T6P synthase (biochemical reaction): glucose 6-phosphate [cell] + UDP glucose [cell] => trehalose 6-phosphate [cell] + UDP [cell]
   modifiers: TPS1 [cell], TPS2 [cell], glucose 6-phosphate [cell], UDP glucose [cell]
   rate = rescale_TRH * cell * imm2_np(G6P, UDG, Vmax, Kg6p, Kudg)
   with Vmax = 0.02285 mM per second, Kg6p = 3.8 mM, Kudg = 0.886 mM
   EC 2.4.1.15
29. UDP glucose phosphorylase (biochemical reaction): glucose 1-phosphate [cell] + UTP [cell] => UDP glucose [cell]
   modifiers: UGP1 [cell], UTP [cell], glucose 1-phosphate [cell], UDP glucose [cell]
   rate = rescale_TRH * cell * ugp_fun(UTP, G1P, UDG, Vmax, Kutp, Kiutp, Kg1p, Kiudg)
   with Vmax = 0.613667 mM per second, Kutp = 0.11 mM, Kiutp = 0.11 mM, Kg1p = 0.32 mM, Kiudg = 0.0035 mM
   EC 2.7.7.9
30. acetate branch (biochemical reaction): acetaldehyde [cell] + NAD [cell] => acetate [cell] + NADH [cell]
   modifiers: acetaldehyde [cell], NAD [cell]
   rate = cell * ima(AcAld * NAD, k)
   with k = 0.0055434 per mM per second
   GO:0006105
31. succinate branch (biochemical reaction): pyruvate [cell] + 3 NAD [cell] => 0.75 succinate [cell] + 3 NADH [cell]
   modifiers: pyruvate [cell], NAD [cell]
   rate = cell * ima(PYR * NAD, k)
   with k = 0.00549664 per mM per second
   GO:0006105
32. UDP to UTP pseudoreaction (biochemical reaction): UDP [cell] + ATP [cell] => UTP [cell] + ADP [cell]
   modifiers: UDP [cell], ATP [cell]
   rate = rescale_TRH * cell * ima(UDP * ATP, k)
   with k = 0.00345027 per mM per second
33. glucose transport (transport): glucose [extracellular] <=> glucose [cell]
   modifiers: glucose [extracellular], glucose [cell]
   rate = cell * fd(GLCx, GLC, Vmax, Kglc, Ki)
   with Vmax = 3.35 mM per second, Kglc = 0.9 mM, Ki = 0.91
   GO:0015758

Rules and equations
- AMP = max(sum_AXP - ATP - ADP, 0)
- NADH = max(sum_NAD - NAD, 0)
- UDG = max(sum_UXP - UTP - UDP, 0)
- energy_charge = (ATP + ADP / 2) / sum_AXP
- fit_conc = sqrt(((1 - DHAP * volume * NA / 3496987)^2 + (1 - F16bP * volume * NA / 13800392)^2 + (1 - F6P * volume * NA / 708930)^2 + (1 - G6P * volume * NA / 2326001)^2 + (1 - GAP * volume * NA / 951170)^2 + (1 - GLC * volume * NA / 18909525)^2 + (1 - PEP * volume * NA / 1836769)^2 + (1 - PYR * volume * NA / 6348755)^2 + (1 - sum_PXG * volume * NA / 1618640)^2) / 9)
- sum_PXG = P2G + P3G

Functions
- fd(S, P, V, K, Ki) = V * (S - P) / K / (1 + S / K + P / K + Ki * S / K * P / K)
- rmm2(S1, S2, P1, P2, V, KS1, KS2, KP1, KP2, Keq) = V * (S1 * S2 / (KS1 * KS2) - P1 * P2 / (KS1 * KS2 * Keq)) / ((1 + S1 / KS1 + P1 / KP1) * (1 + S2 / KS2 + P2 / KP2))
- rmm1(S, P, V, KS, KP, Keq) = V * (S / KS - P / (KS * Keq)) / (1 + S / KS + P / KP)
- rmm_ub(S, P1, P2, V, KS, KP1, KP2, KiP2, Keq) = V * (S / KS - P1 * P2 / (KS * Keq)) / (1 + S / KS + P1 / KP1 + P2 / KP2 + S * P2 / (KS * KiP2) + P1 * P2 / (KP1 * KP2))
- rma(S, P, k, Keq) = k * (S - P / Keq)
- hill(S, Vmax, KS, nH) = Vmax * (S / KS)^nH / (1 + (S / KS)^nH)
- rmm_bb(S1, S2, P1, P2, V, KS1, KiS1, KS2, KiS2, KP1, KiP1, KP2, KiP2, Keq) = V * (S1 * S2 / (KS1 * KiS2) - P1 * P2 / (KS1 * KiS2 * Keq)) / (1 + S2 / KiS2 + S1 * KS2 / (KiS2 * KS1) + P1 * KP2 / (KiP2 * KP1) + P2 / KiP2 + S1 * S2 / (KiS2 * KS1) + S2 * P1 * KP2 / (KiS2 * KiP2 * KP1) + S1 * P2 * KS2 / (KiS2 * KiP2 * KS1) + P1 * P2 / (KP1 * KiP2) + S1 * S2 * P1 / (KiS2 * KiP1 * KS1) + S1 * P1 * P2 / (KiS1 * KiP2 * KP1))
- ima(S, k) = k * S
- pfk_keq(F6P, ATP, F16bP, ADP, AMP, F26bP, Vmax, gR, Kf6p, Katp, L0, Ciatp, Kiatp, Camp, Kamp, Cf26, Kf26, Cf16, Kf16, Catp, Kadp, Keq) = Vmax * gR * F6P / Kf6p * ATP / Katp * (1 - F16bP * ADP / (F6P * ATP) / Keq) * (1 + F6P / Kf6p + ATP / Katp + gR * F6P / Kf6p * ATP / Katp + F16bP / Kf16 + ADP / Kadp + gR * F16bP / Kf16 * ADP / Kadp) / ((1 + F6P / Kf6p + ATP / Katp + gR * F6P / Kf6p * ATP / Katp + F16bP / Kf16 + ADP / Kadp + gR * F16bP / Kf16 * ADP / Kadp)^2 + L0 * ((1 + Ciatp * ATP / Kiatp) / (1 + ATP / Kiatp))^2 * ((1 + Camp * AMP / Kamp) / (1 + AMP / Kamp))^2 * ((1 + Cf26 * F26bP / Kf26 + Cf16 * F16bP / Kf16) / (1 + F26bP / Kf26 + F16bP / Kf16))^2 * (1 + Catp * ATP / Katp)^2)
- max(a, b) = (a + b + abs(a - b)) / 2
- imm1_np(S, V, KS) = V * S / KS / (1 + S / KS)
- rmm2_3i(S1, S2, P1, P2, i1, i2, i3, V, KS1, KS2, KP1, KP2, Ki1, Ki2, Ki3, Keq) = V / (KS1 * KS2) * (S1 * S2 - P1 * P2 / Keq) / ((1 + i1 / Ki1 + i2 / Ki2 + i3 / Ki3) * (1 + S1 / KS1 + P1 / KP1) * (1 + S2 / KS2 + P2 / KP2))
- min(a, b) = (a + b - abs(a - b)) / 2
- imm2_np(S1, S2, V, KS1, KS2) = V * S1 * S2 / (KS1 * KS2) / ((1 + S1 / KS1) * (1 + S2 / KS2))
- ugp_fun(UTP, G1P, UDG, Vmax, Kutp, Kiutp, Kg1p, Kiudg) = Vmax * UTP * G1P / (Kutp * Kg1p) / (Kiutp / Kutp + UTP / Kutp + G1P / Kg1p + UTP * G1P / (Kutp * Kg1p) + Kiutp / Kutp * UDG / Kiudg + G1P * UDG / (Kg1p * Kiudg))
- hxk_t6p(S1, S2, P1, P2, I, V, KS1, KS2, KP1, KP2, KI, Keq) = V * (S1 * S2 / (KS1 * KS2) - P1 * P2 / (KS1 * KS2 * Keq)) / ((1 + S1 / KS1 + P1 / KP1 + I / KI) * (1 + S2 / KS2 + P2 / KP2))
- pgk_fun(S1, S2, P1, P2, V, KS1, KS2, KP1, KP2, Keq, nS2) = V * (S2 / KS2)^(nS2 - 1) * (S1 * S2 / (KS1 * KS2) - P1 * P2 / (KS1 * KS2 * Keq)) / ((1 + S1 / KS1 + P1 / KP1) * (1 + (S2 / KS2)^nS2 + P2 / KP2))
- pyk_fun(PEP, ADP, PYR, ATP, F16bP, Vmax, Kpep, Kadp, Kpyr, Katp, Keq, Kiatp, Kf16p, L0) = Vmax * (PEP * ADP - PYR * ATP / Keq) / (Kpep * Kadp) / ((1 + PEP / Kpep + PYR / Kpyr + L0 * (ATP / Kiatp + 1) / (F16bP / Kf16p + 1)) * (1 + ADP / Kadp + ATP / Katp))

Parameters
Keq_ADH = 14492.8; Keq_ENO = 6.7; Keq_HXK = 2000; Keq_PYK = 6500; Keq_TDH = 0.00533413; NA (Avogadro constant) = 6.02214e+20 per mmol; rescale_TRH = 22; sum_AXP = 6.02 mM; sum_NAD = 1.59 mM; sum_UXP = 1.39785 mM; volume = 2e-14 litre

Initial assignments
- ADH1 = 493540 / volume / NA
- ADH5 = 12797 / volume / NA
- ACE = 671469373 / volume / NA
- CDC19 = 6167846 / volume / NA
- DHAP = 3496987 / volume / NA
- EtOH = 668127260 / volume / NA
- ENO1 = 2066714 / volume / NA
- ENO2 = 5945196 / volume / NA
- F16bP = 13800392 / volume / NA
- F6P = 708930 / volume / NA
- FBA1 = 4030000 / volume / NA
- G6P = 2326001 / volume / NA
- GAP = 951170 / volume / NA
- GLC = 18909525 / volume / NA
- GPM1 = 2198082 / volume / NA
- GLK1 = 135760 / volume / NA
- G3P = 825042 / volume / NA
- GPD1 = 20581 / volume / NA
- GPD2 = 2389 / volume / NA
- G1P = 1623715 / volume / NA
- HXK1 = 50528 / volume / NA
- HXK2 = 184673 / volume / NA
- HOR2 = 16481 / volume / NA
- PEP = 1836769 / volume / NA
- PYR = 6348755 / volume / NA
- PDC1 = 3215253 / volume / NA
- PDC5 = 37201 / volume / NA
- PDC6 = 19695 / volume / NA
- PFK1 = 140873 / volume / NA
- PFK2 = 117542 / volume / NA
- PGI1 = 416403 / volume / NA
- PGK1 = 775823 / volume / NA
- PYK2 = 18277 / volume / NA
- PGM1 = 9823 / volume / NA
- PGM2 = 3790 / volume / NA
- RHR2 = 154108 / volume / NA
- TRH = 46334 / volume / NA
- TDH1 = 1056478 / volume / NA
- TDH3 = 12659757 / volume / NA
- TPI1 = 886332 / volume / NA
- TPS1 = 10215 / volume / NA
- TPS2 = 8009 / volume / NA
- UGP1 = 18675 / volume / NA